Regulated entity: PYGM
Type: protein
Organism: Homo sapiens
Identifier: P11217
Protein name: Glycogen phosphorylase, muscle form

Curated causal relations that act on it:
1. PHKG1 (Phosphorylase b kinase gamma catalytic chain, skeletal muscle/heart isoform) up-regulates the activity of PYGM by phosphorylation at Ser15 (QEKRKQIsVRGLAGV).
  Evidence (PMID 22225877; Homo sapiens, Chang cell): It is well-characterized that GP is activated by PhK-mediated serine phosphorylation at Ser-15
2. PHKG2 (Phosphorylase b kinase gamma catalytic chain, liver/testis isoform) up-regulates the activity of PYGM by phosphorylation at Ser15 (QEKRKQIsVRGLAGV).
  Evidence (PMID 22225877; Homo sapiens, Chang cell): It is well-characterized that GP is activated by PhK-mediated serine phosphorylation at Ser-15
3. PP1 (protein family: PPP1CC, PPP1CA, PPP1CB) down-regulates the activity of PYGM by dephosphorylation at Ser15 (QEKRKQIsVRGLAGV).
  Evidence (PMID 22225877; Homo sapiens, Chang cell): GP is the first protein whose function was discovered to be regulated by reversible protein phosphorylation, which is controlled by phosphorylase kinase (PhK) and protein phosphatase 1 (PP1). Here we report that lysine acetylation negatively regulates GP activity by both inhibiting enzyme activity directly and promoting dephosphorylation